Tamalin-mGluR5 complex
Rattus norvegicus, CORUM

The authors show that tamalin causes an increase in not only cell-surface expression of mGluR1a in transfected cells but also in neuritic distribution of endogenous mGluR5 in cultured hippocampal neurons.

Functions: intracellular protein transport; protein targeting; protein transport; glutamate receptor signaling pathway
Cell line: brain
Purification: coimmunoprecipitation; two hybrid
Reference: PMID 11850456

Subunits (2):
- Tamalin (trafficking regulator and scaffold protein tamalin): General receptor for phosphoinositides 1-associated scaffold protein
- Grik1 (glutamate ionotropic receptor kainate type subunit 1): Glutamate receptor ionotropic, kainate 1
